MNXR187244: beta-dihydromenaquinone-9 omega-hydroxylase

Reaction: omega-hydroxy-beta-dihydromenaquinone-9 + 2 Oxidized-ferredoxins + H2O = beta-dihydromenaquinone-9 + 2 H(+) + 2 Reduced-ferredoxins + O2
Mass and charge balanced.
Compounds:
- omega-hydroxy-beta-dihydromenaquinone-9 (MNXM1368601; chebi:140189), C56H82O3, charge 0, SMILES CC1=C(C/C=C(\C)CCCC(C)CC/C=C(\C)CC/C=C(\C)CC/C=C(\C)CC/C=C(\C)CC/C=C(\C)CC/C=C(\C)CC/C=C(\C)CO)C(=O)C2=C(C=CC=C2)C1=O
- Oxidized-ferredoxins (MNXM588581; seedM:cpd27757), Fe2S2*8, charge 6, SMILES [*][*][Fe+3]1([*][*])S[Fe+3]([*][*])([*][*])S1
- H2O (WATER; mnx:WATER), H2O, charge 0, SMILES [H]O[H]
- beta-dihydromenaquinone-9 (MNXM1370048; chebi:134607), C56H82O2, charge 0, SMILES CC(C)=CCC/C(C)=C/CC/C(C)=C/CC/C(C)=C/CC/C(C)=C/CC/C(C)=C/CC/C(C)=C/CCC(C)CCC/C(C)=C/CC1=C(C)C(=O)C2=C(C=CC=C2)C1=O
- H(+) (MNXM1; mnx:PROTON), H, charge 1, SMILES [H+]
- Reduced-ferredoxins (MNXM681091; seedM:cpd28082), Fe2S2*8, charge 5, SMILES [*][*][Fe+2]1([*][*])S[Fe+3]([*][*])([*][*])S1
- O2 (MNXM735438; chebi:15379), O2, charge 0, SMILES O=O
EC numbers: 1.14.15.27 (beta-dihydromenaquinone-9 omega-hydroxylase)

The same reaction in each source database:
- ModelSEED rxn47060: O2 + 2 H+ + MK-9(H2 + 2 Reduced-ferredoxins = H2O + 2 Oxidized-ferredoxins + omega-hydroxy-MK-9 DH-2
